TRIM25 (tripartite motif containing 25)
Homo sapiens, CollecTRI

Content: signed transcription factor to target gene interactions collected from curated and text-mined resources

Targets with no sign in the literature, counted as activated by default (1):
- RIGI (RNA sensor RIG-I): TRRUST; PMID 21292167
